Pathway figure: eIF4E-eIF4G complex inhibition synergistically enhances the effect of sorafenib in hepatocellular carcinoma
Paper: eIF4E-eIF4G complex inhibition synergistically enhances the effect of sorafenib in hepatocellular carcinoma. Chao Fang, et al. Anticancer Drugs. 2021 Sep;32(8):822-828. PMC8366763, F4

Caption: The schematic molecular mechanism by which 4E1RCat or 4EGI-1 enhanced the antitumor effect of sorafenib in HCC cell lines. As the eIF4E-eIF4G interaction inhibitors, both 4E1RCat and 4EGI-1 block the binding of eIF4E and eIF4G and inhibit the formation of eIF4F complex that participates acquired drug resistance. However, Thr37/46 site mutation of 4E-BP1, which promotes the binding of 4E-BP1 and eIF4E and then inhibits the formation of the eIF4F complex, failed to enhance the effect of sorafenib. Besides, the coadministration of sorafenib and 4E1RCat or 4EGI-1 downregulated the expression of eIF4E and eIF4G, as well as inhibiting the PI3K-AKT signaling pathway. Overall, these indicate that the synergetic relationship between drugs might be due to the inhibition of eIF4E, eIF4G, or PI3K/AKT signaling pathway. 4E-BP1-Thr37/46: 4E-BP1 Thr37/46 mutation. HCC, hepatocellular carcinoma.
